Reaction: 4,21-Dehydrogeissoschizine <-> Stemmadenine (SABIO-RK)
Pathways: Biosynthesis of secondary metabolites; Indole alkaloid biosynthesis; Metabolic pathways
KEGG Reaction: R05852